Bacteria break down and reuse over 60% of the peptidoglycan (PG)of their side wall each generation; recycling of newly made peptidoglycan during septum synthesis occurs at an even faster rate. Gram-negative bacteria living in the colon tend to have a complete repertoire of enzymes for recycling, whereas other organisms have a more limited arsenal.
PG degradation products released into the periplasm by endopeptidases, transglycosidases and amidases are available for uptake by AmpG permease and can enter the recycling pathway (right side of the accompanying Illustration). Recycling is not essential under laboratory conditions.

AmpG: the key permease is a membrane protein predicted to have 10 transmembrane segments. The ampG gene and yajG, coded upstream of ampG, form an operon. However, it has been shown that yajG, a putative lipoprotein, was not involved in either β-lactamase induction or the expression of AmpG. AmpG, which belongs to the major facilitator superfamily, transports relatively large molecules (MW 992). GlcNAc-anhMurNAc-peptides, the primary products of the action of lytic transglycosylases on PG, are the compounds imported by AmpG.

AmpD: cleaves the anhMurNAc-L-Ala bond. AmpD functioning in the cytoplasm rapidly cleaves the anhMurNAc-peptides without destroying the UDP-MurNAc-pentapeptide needed for the synthesis of PG. It contains a zinc ion that was shown to be essential for activity.

LdcA: the peptidase that removes D-Ala from L-Ala-{gamma}-D-Glu-meso-Dap-D-Ala (tetrapeptide), disaccharide-tetrapeptide, anh-disaccharide-tetrapeptide, MurNAc-tetrapeptide, and UDP-MurNAc-tetrapeptide. Among the 11 genes involved in recycling, a mutation in the ldcA gene is the only known mutation that produces a phenotype.

MpaA: enzyme that cleaves the {gamma}-D-Glu-Dap bond.

YcjG: converts L-Ala-D-Glu to L-Ala-L-Glu; belongs to the enolase superfamily.

Mpl: UDP-N-Acetylmuramate:L-Alanyl-{gamma}-D-Glutamyl- meso-Diaminopimelate Ligase.

AmiD: Outer Membrane Anhydro-N-Acetylmuramyl- L-Ala Amidase. In addition to AmpD, some organisms have a second enzyme with anhMurNAc-L-Ala amidase activity. The amiD gene product has a short signal sequence and a lipobox motif (L14AGC), followed by Ala, which suggested that AmiD is a lipoprotein destined for the outer membrane

MppA: Periplasmic Murein Peptide-Binding Protein.

All pertinent references are given in the Functional Roles page.

Literature:
How bacteria consume their own exoskeletons (turnover and recycling of cell wall peptidoglycan). Park JT Microbiology and molecular biology reviews : MMBR 2008 Jun, PMID 18535144

These are the curators' notes on the SEED subsystem Recycling of Peptidoglycan Amino Acids.